Regulon: PrpR regulon
Organism: Shewanella woodyi ATCC 51908
Source: RegPrecise 3
Regulator type: Transcription factor
Regulation mode: repressor
Size: 5 genes in 1 operons
Method: comparative genomics reconstruction; positions are relative to the first gene's start codon
Biological process: Methylcitrate utilization
Effector: 2-methylcitrate
Regulator family: GntR/Others
Regulator locus tag: Swoo_2500
Regulog: PrpR - Shewanellaceae

Regulated operons:
- prpR-prpB-prpC-acnD-prpF. Sites: ATTGTCGACAAT at -92 (score 5.9); ATTGTCGACAAT at -40 (score 5.9). Genes: prpR (Swoo_2500): Propionate catabolism operon transcriptional regulator of GntR family; prpB (Swoo_2499): Methylisocitrate lyase (EC 4.1.3.30); prpC (Swoo_2498): 2-methylcitrate synthase (EC 2.3.3.5); acnD (Swoo_2497): Aconitate hydratase, predicted 2-methylcitrate dehydratase FeS dependent (EC 4.2.1.79); prpF (Swoo_2496): Aconitase accessory protein PrpF.
